Organism: Pseudomonas aeruginosa PAO1
Location: Cytoplasmic
General function: metabolic process
Specific function: oxidoreductase activity

Gene Ontology:
Function: oxidoreductase activity
Process: metabolic process

Protein: probable short-chain dehydrogenase (PA4089)